# CCL4L1
Type: protein
Organism: Homo sapiens
Identifier: Q8NHW4
Protein name: C-C motif chemokine 4-like

Curated causal relations that act on it:
1. maraviroc (chemical) down-regulates CCL4L1 by chemical inhibition.
  Evidence (Other; Homo sapiens; Selleck)